Ferene-S
organism not stated, Comparative Toxicogenomics Database, MeSH C031748

Interactions in context:
- [Copper binds to APP protein modified form] inhibits the reaction [Copper binds to Ferene-S] (PMID 23579336)
